Curated chemical-gene interactions, Comparative Toxicogenomics Database
Organism: Rattus norvegicus

The compound binds to protein:
- Ahr (PMID 6329540)

Compound: 3-nitroperylene (MeSH C035987)
